# KDR
Type: protein
Organism: Homo sapiens
Identifier: P35968
Protein name: Vascular endothelial growth factor receptor 2

Targets:
1. KDR up-regulates the activity of PTK2. PMID 22264731
2. KDR up-regulates the activity of PI3K (complex) by binding. PMID 11278468
3. KDR up-regulates the activity of PIK3R1 by binding. PMID 11278468
4. KDR up-regulates PLCG1 by binding; regulator modified by phosphorylation:Tyr1175. PMID 16835467
5. KDR up-regulates KDR by phosphorylation at Tyr996, Tyr1214, Tyr951, Tyr1175, Tyr1059, Tyr1054. PMID 10102632, PMID 17658244
6. KDR up-regulates the activity of GRB2 by relocalization; regulator modified by phosphorylation:Tyr1175. PMID 9405464
7. KDR up-regulates the activity of SHC1 by relocalization; regulator modified by phosphorylation:Tyr1175. PMID 9405464